Regulon: cg3230 regulon
Species: Corynebacterium glutamicum ATCC 13032
Database: Abasy Atlas

Repressed targets (8):
- butA (cg2958), L-2,3-butanediol dehydrogenase/acetoin reductase: strong evidence
- cg0404, nitroreductase: strong evidence
- cysD (cg3115), sulfate adenylyltransferase subunit 2: strong evidence
- ldh (cg3219), L-lactate dehydrogenase: strong evidence
- trxB (cg3422), thioredoxin reductase: strong evidence
- ahpD (cg2674), alkylhydroperoxidase: strong evidence
- sodA (cg3237), manganese superoxide dismutase: strong evidence
- ftn (cg2782), ferritin: strong evidence
